Interleukin 7 Plays a Role in T Lymphocyte Apoptosis Inhibition Driven by Mesenchymal Stem Cell without Favoring Proliferation and Cytokines Secretion
Interleukin 7 Plays a Role in T Lymphocyte Apoptosis Inhibition Driven by Mesenchymal Stem Cell without Favoring Proliferation and Cytokines Secretion. Marilia Normanton, et al. PLoS One. 2014;9(9):e106673. PMC4153662, F7

(A) Soluble molecule, but not prostaglandin E2, that will maybe activate and enhance IDO pathway on hMSCs (B) As IDO activation consequence there is tryptophan depletion from the environment leading to down regulation in lymphocytes proliferation (C) hMSCs IL-7 secretion will lead lymphocytes to survive without interfering with proliferation (D) For unknown reasons hMSCs will lead to a down regulation in INF-γ and IL-17 secretion by T lymphocytes altering the environmental ratio between Th1:IFN-γ, Th17:IL-17 secreting cells and T regulatory cells.
